KRT8: innate immunity interactions
Curated in InnateDB. Organism: Homo sapiens.

- EED interacts with KRT8 (physical association). anti bait coimmunoprecipitation, epithelial cell, prostate gland, PMID 24457600; affinity chromatography technology, PMID 24457600
- IKBKG interacts with KRT8 (physical association). protein array, PMID 20098747; affinity chromatography technology, PMID 21988832
- KRT8 interacts with MAPK14 (physical association). far western blotting, colon, PMID 11788583
- KRT8 interacts with TNFRSF1B (physical association). pull down, PMID 10747083
- Phosphorylation of KRT8 by Mapk14 (phosphorylation; Mapk14 as enzyme, KRT8 as enzyme target). in-gel kinase assay, epithelial cell, colonic adenocarcinoma cell line, PMID 12058054
- Phosphorylation of KRT8 by MAPK1 (phosphorylation reaction; MAPK1 as enzyme, KRT8 as enzyme target). in-gel kinase assay, colon, PMID 11788583
- Phosphorylation of KRT8 by MAPK14 (phosphorylation reaction; MAPK14 as enzyme, KRT8 as enzyme target). in-gel kinase assay, colon, PMID 11788583
- TRAF6 interacts with KRT8 (physical association). anti bait coimmunoprecipitation, epithelial cell, colorectal adenocarcinoma cell line, PMID 27586056